Yin Yang 1 and Adipogenic Gene Network Expression in Longissimus Muscle of Beef Cattle in Response to Nutritional Management.
Yin Yang 1 and Adipogenic Gene Network Expression in Longissimus Muscle of Beef Cattle in Response to Nutritional Management. Sonia J. Moisá, et al. Gene Regul Syst Bio. 2013;7:71-83. PMC3653888, Figure 3

YY1 and target gene networks generated using Ingenuity Pathway Analysis®.Notes: Shown at each time point are up-regulated (black to grey background according with the level of expression; black color (highly expression) to light gray color (slightly expressed). Genes with white-colored background were not affected significantly by the interaction of diet × time. Arrows denote direct (solid lines) or indirect (dotted lines) interactions among genes.

Candidate Homo sapiens genes, from OCR of the figure and alias matching: YY1, STAT5B, IFNG, GTF2B, IGFBP5, KAT2B, VDR, RXRB, PPARG, ENG
